MNXR161530: Phospholipid: diacylglycerol acyltransferase (18:2(9Z,12Z)/20:5(5Z,8Z,11Z,14Z,17Z)/20:4(5Z,8Z,11Z,14Z))

Reaction: 1,2-Diacyl-sn-glycerol(18:2(9Z,12Z)/20:5(5Z,8Z,11Z,14Z,17Z)) + Phosphatidylethanolamine(22:6(4Z,7Z,10Z,13Z,16Z,19Z)/20:4(5Z,8Z,11Z,14Z)) = 1-22:6(4Z,7Z,10Z,13Z,16Z,19Z)-2-lysophosphatidylethanolamine + Triacylglycerol (18:2(9Z,12Z)/20:5(5Z,8Z,11Z,14Z,17Z)/20:4(5Z,8Z,11Z,14Z))
Not balanced or not checked.
Compounds:
- 1,2-Diacyl-sn-glycerol(18:2(9Z,12Z)/20:5(5Z,8Z,11Z,14Z,17Z)) (MNXM1091559; biggM:12dgr182n6205n3)
- Phosphatidylethanolamine(22:6(4Z,7Z,10Z,13Z,16Z,19Z)/20:4(5Z,8Z,11Z,14Z)) (MNXM1093919; biggM:pe226n3204n6)
- 1-22:6(4Z,7Z,10Z,13Z,16Z,19Z)-2-lysophosphatidylethanolamine (MNXM1091658; biggM:1agpe226)
- Triacylglycerol (18:2(9Z,12Z)/20:5(5Z,8Z,11Z,14Z,17Z)/20:4(5Z,8Z,11Z,14Z)) (MNXM1094225; biggM:tag182n6205n3204n6)

The same reaction in each source database:
- BiGG PLDAGAT_LNA_EPA_ARA_PE_16_c (Phospholipid: diacylglycerol acyltransferase (18:2(9Z,12Z)/20:5(5Z,8Z,11Z,14Z,17Z)/20:4(5Z,8Z,11Z,14Z))): 1-22:6(4Z,7Z,10Z,13Z,16Z,19Z)-2-lysophosphatidylethanolamine + Triacylglycerol (18:2(9Z,12Z)/20:5(5Z,8Z,11Z,14Z,17Z)/20:4(5Z,8Z,11Z,14Z)) = 1,2-Diacyl-sn-glycerol(18:2(9Z,12Z)/20:5(5Z,8Z,11Z,14Z,17Z)) + Phosphatidylethanolamine(22:6(4Z,7Z,10Z,13Z,16Z,19Z)/20:4(5Z,8Z,11Z,14Z))
